Caption: A) IFN-γ binds to the IFN-γ receptor (IFNGR) leading to JAK1/2 phosphorylation. JAK1/2 phosphorylates STAT1 which translocates to the nucleus and cooperates with other transcription factors, like IRF-1 to activate promoter IV of CIITA. CIITA is then translated and returns to the nucleus (not shown) where it acts as a scaffold for RFX family members and drives transcription of MHC-II related genes such as HLA-DR, DP, DQ, invariant chain (Ii), and HLA-DM. MHC-II alpha and beta chains are assembled and complexed with Ii in the endoplasmic reticulum. MHC-II bound to Ii and associated with HLA-DM bud off in a vesicle. Ii targets this vesicle to the acidic endosomal compartment. In the acidic environment, Ii is degraded to CLIP. HLA-DM catalyzes the release of CLIP and binding of antigen. Stabilized peptide:MHC-II complexes translocate to the cell surface where MHC-II can present antigen to CD4 T cells. B) MHC-I is generally constitutively expressed. Cytosolic proteins are degraded by the proteasome into peptide antigens. These antigens are loaded into the ER by TAP1/TAP2 transporter proteins where they can be loaded onto the assembled MHC-I alpha chain and β2M complex. This complex is transported through the Golgi (not shown) to the cell surface where it can present peptide antigens to CD8+ T cells.
Paper: Biological Consequences of Major Histocompatibility Class-II Expression by Tumor Cells in Cancer. Margaret L. Axelrod, et al. Clin Cancer Res. ;25(8):2392-2402. PMC6467754, F1
Pathway figure: Biological Consequences of Major Histocompatibility Class-II Expression by Tumor Cells in Cancer
